Mechlorethamine
Oryctolagus cuniculus, Comparative Toxicogenomics Database, MeSH D008466

Mechlorethamine results in increased expression of protein:
- MMP9, PTGS2, VEGFA (PMID 29174984)
- HMOX1 (PMID 23845594)

Interactions in context:
- Doxorubicin inhibits the reaction [Mechlorethamine results in increased expression of MMP9 protein] (PMID 29174984)
- Silybin inhibits the reaction [Mechlorethamine results in increased expression of MMP9 protein] (PMID 29174984)
- Dexamethasone inhibits the reaction [Mechlorethamine results in increased expression of PTGS2 protein] (PMID 29174984)
- Doxorubicin inhibits the reaction [Mechlorethamine results in increased expression of PTGS2 protein] (PMID 29174984)
- Silybin inhibits the reaction [Mechlorethamine results in increased expression of PTGS2 protein] (PMID 29174984)
- Dexamethasone inhibits the reaction [Mechlorethamine results in increased expression of VEGFA protein] (PMID 29174984)
- Doxorubicin inhibits the reaction [Mechlorethamine results in increased expression of VEGFA protein] (PMID 29174984)
- Silybin inhibits the reaction [Mechlorethamine results in increased expression of VEGFA protein] (PMID 29174984)

Effects on cell and tissue processes:
- Dexamethasone inhibits the reaction [Mechlorethamine results in increased apoptotic process], in Cornea, Epithelial Cells (PMID 29174984)
- Doxorubicin inhibits the reaction [Mechlorethamine results in increased apoptotic process], in Cornea, Epithelial Cells (PMID 29174984)
- Mechlorethamine results in increased apoptotic process, in Cornea, Epithelial Cells (PMID 29174984)
- Silybin inhibits the reaction [Mechlorethamine results in increased apoptotic process], in Cornea, Epithelial Cells (PMID 29174984)
